rifamycin B biosynthesis

Organisms with evidence: Amycolatopsis mediterranei, Salinispora arenicola, Amycolatopsis mediterranei U32
Source: MetaCyc
The source copy stores no step order; order and directions below are inferred from shared metabolites.

Identifier: PWY-5984
Pathway class: Antibiotic Biosynthesis; Polyketide Biosynthesis
Part of: superpathway of rifamycin B biosynthesis
Expected taxonomic range: Actinobacteria

Reactions in order:
1. 3-amino-5-hydroxybenzoate + ATP + an [acp] domain within a polyketide synthase => 3-amino-5-hydroxybenzoyl-[rifamycin PKS] + AMP + diphosphate (EC 6.2.1.74; RXN-20273)
   enzyme: 3-amino-5-hydroxybenzoate:rifamycin PKS ligase, gene not recorded
   follows step 6
2. 3-amino-5-hydroxybenzoyl-[rifamycin PKS] + 2 (S)-methylmalonyl-CoA + malonyl-CoA + NADPH + 4 H+ => tetraketide-[rifamycin PKS] + 3 coenzyme A + NADP+ + 3 CO2 (EC 2.3.1.-; RXN-9594)
   enzyme: tetraketide-[rifamycin PKS] synthase, gene not recorded (protein rifamycin polyketide synthase A monomer); cofactors: 4'-phosphopantetheine
3. tetraketide-[rifamycin PKS] + oxygen + NADPH + H+ => 7-(3-amino-2,5-dihydroxyphenyl)-7-hydroxy-2,6-dimethyl-3,5-dioxoheptanoyl-[rifamycin PKS] + H2O + NADP+ (EC 1.14.13.M73; RXN-20247)
   enzyme: 7-(3-amino-5-hydroxyphenyl)-7-hydroxy-2,6-dimethyl-3,5-dioxoheptanoyl-[rifamycin PKS] 2-hydroxylase [Amycolatopsis mediterranei], encoded by rif19 (Q9AE02); cofactors: FAD
4. 7-(3-amino-2,5-dihydroxyphenyl)-7-hydroxy-2,6-dimethyl-3,5-dioxoheptanoyl-[rifamycin PKS] + an oxidized unknown electron carrier => 7-(5-amino-3,6-dioxocyclohexa-1,4-dien-1-yl)-7-hydroxy-2,6-dimethyl-3,5-dioxoheptanoyl-[rifamycin PKS] + a reduced unknown electron carrier (RXN-20248)
   no enzyme is linked to this step in the database
5. 7-(5-amino-3,6-dioxocyclohexa-1,4-dien-1-yl)-7-hydroxy-2,6-dimethyl-3,5-dioxoheptanoyl-[rifamycin PKS] + 6 (S)-methylmalonyl-CoA + malonyl-CoA + 6 NADPH + 13 H+ => an undecaketide-[rifamycin-PKS] + 7 coenzyme A + 6 NADP+ + 7 CO2 + 3 H2O (RXN-9602)
   enzyme: undecaketide-[rifamycin PKS] synthase, gene not recorded (protein rifamycin polyketide synthase E subunit + rifamycin polyketide synthase D subunit + rifamycin polyketide synthase C subunit + rifamycin polyketide synthase B subunit); cofactors: 4'-phosphopantetheine
6. an undecaketide-[rifamycin-PKS] => proansamycin X + an [acp] domain within a polyketide synthase (EC 2.3.1.M72; RXN-9604)
   enzyme: rifamycin amide synthase [Amycolatopsis mediterranei], encoded by rifF (RAM_03180)
7. proansamycin X + NADP+ => 34α-deoxy-rifamycin W + NADPH + H+ (EC 1.3.1.-; RXN-9605)
   no enzyme is linked to this step in the database
8. 34α-deoxy-rifamycin W + 5 oxygen + 10 reduced ferredoxin [iron-sulfur] cluster + 10 H+ => 25-O-deacetyl-27-O-demethylrifamycin S + CO2 + 7 H2O + 10 oxidized ferredoxin [iron-sulfur] cluster (EC 1.14.15.-; RXN-20302)
   enzyme: 25-O-deacetyl-27-O-demethylrifamycin S synthase [Salinispora arenicola], encoded by Sare_1259 (A8M6D9)
   enzyme: 25-O-deacetyl-27-O-demethylrifamycin S synthase [Amycolatopsis mediterranei], encoded by rif5 (O52561)
9. 25-O-deacetyl-27-O-demethylrifamycin S + a reduced unknown electron carrier => 25-O-deacetyl-27-O-demethylrifamycin SV + an oxidized unknown electron carrier (RXN-9609)
   no enzyme is linked to this step in the database
10. 25-O-deacetyl-27-O-demethylrifamycin SV + acetyl-CoA => 27-O-demethyl-rifamycin SV + coenzyme A (EC 2.3.1.-; RXN-9610)
   enzyme: 27-O-demethyl-25-O-desacetyl-rifamycin SV O-acetyltransferase [Amycolatopsis mediterranei], encoded by rif20 (Q9AE01)
11. S-adenosyl-L-methionine + 27-O-demethyl-rifamycin SV => S-adenosyl-L-homocysteine + rifamycin SV + H+ (EC 2.1.1.315; RXN-9611)
   enzyme: 27-O-demethyl-rifamycin SV methyltransferase [Amycolatopsis mediterranei], encoded by rif14 (RAM_03320); inhibited by Co2+, Ni2+, Zn2+, Ca2+, Mg2+
12. rifamycin SV + oxygen => rifamycin S + hydrogen peroxide (RXN-20243; spontaneous)
13. rifamycin S + D-xylulose 5-phosphate => rifamycin L + D-glyceraldehyde 3-phosphate (RXN-20244)
   enzyme: rifamycin S transketolase [Amycolatopsis mediterranei U32], encoded by rif15b (A0A0H3CV00) + rif15a (A0A0H3CYV1); cofactors: Mg2+, thiamine diphosphate
14. rifamycin L + oxygen + 2 reduced ferredoxin [iron-sulfur] cluster + 2 H+ => rifamycin O + 2 H2O + 2 oxidized ferredoxin [iron-sulfur] cluster (EC 1.14.19.-; RXN-20245)
   enzyme: rifamycin L oxidase [Amycolatopsis mediterranei U32], encoded by rif16 (A0A0H3CVZ6)
15. rifamycin O + NADPH => rifamycin B + NADP+ (RXN-9612; spontaneous)

Genes (9): rif19, rifF, Sare_1259, rif5, rif20, rif14, rif15b, rif15a, rif16
